Pathway figure: Scheme of the pathway mediating the VEGF-induced disassembly of adherence junctions and its regulation by NDPK-B
Paper: Nucleoside diphosphate kinase B regulates angiogenic responses in the endothelium via caveolae formation and c-Src-mediated caveolin-1 phosphorylation. Shalini Gross, et al. J Cereb Blood Flow Metab. 2017 Jul;37(7):2471-2484. PMC5531345, F7
Possible Homo sapiens genes, matched automatically to the figure's text: CDH5, CTNNB1, CAV1
Possible Mus musculus genes, matched automatically to the figure's text: Cdh5, Ctnnb1, Src

Caption: Scheme of the pathway mediating the VEGF-induced disassembly of adherence junctions and its regulation by NDPK-B. As reported by Gavard and Gutkind, the activation of the VEGFR-2 in ECs induces c-Src activation, which triggers a signaling cascade finally leading to the phosphorylation of VE-cadherin, its internalization and thus opening of AJs. Our data show that the phosphorylation of Cav-1 by c-Src in caveolae is essential for the functionality of this pathway. From our findings, NDPK-B ensures a correct Cav-1 transport to the plasma membrane, caveolae formation and VEGF-induced Cav-1 phosphorylation.
